Complex: Microprocessor complex
Organism: Homo sapiens
Complex Portal accession: CPX-3080

Responsible for the processing of the primary transcripts during the generation of microRNAs, cleaving the primary transcript (pri-miRNA) at the stem of a hairpin structure to form the mature approximately 22 nucleotide miRNA. May also play a role in the destabilization of mRNAs and other RNA types. DGCR8 may play a major role in substrate recognition by directly anchoring at the ssRNA-dsRNA junction. DGCR8 also interacts with the stem of a pproximately33 bp and the terminal loop for full activity although the terminal loop structure is not critical for DGCR8 binding and cleavage reaction. Binding of DGCR8 to the RNA positions the processing center of DROSHA approximately 11 bp from the junction, DROSHA then catalyses the substrate, with its two RNase III domains forming an intramolecular dimer where the domain 1 cuts the 3' strand while the domain 2 cleaves the 5-prime strand of pri-miRNAs, independently of each other. The Microprocessor recognizes and cleaves hairpin structures at the 5-prime UTR and the coding region of Dgcr8 mRNA. This self-regulation by the negative feedback loop contributes to the homeostatic control of miRNA generation.

Properties: Both DROSHA and DGCR8 self-associate so may be present with more than one copy in the complex. Complex molecular weight = ∼650 kDa

Gene Ontology: ribonuclease III activity (GO:0004525); miRNA binding (GO:0035198); microprocessor complex (GO:0070877); primary miRNA processing (GO:0031053)

Components:
heme (CHEBI:30413)
DGCR8 (Microprocessor complex subunit DGCR8, UniProt Q8WYQ5)
DROSHA (Ribonuclease 3, UniProt Q9NRR4)

EC: 3.1.26.3
Reactome: R-HSA-203817
Evidence: physical interaction evidence used in manual assertion (ECO:0000353); intact:EBI-9518825
References: PMID 24581491, PMID 15574589